Organism: Homo sapiens
Source: UniProt tissue, tissue

Members (3):
- ZNF133, ZNF136, ZNF140

Category: Seems ubiquitous